L-arginine biosynthesis in Hyperthermus butylicus (strain DSM 5456 / JCM 9403 / PLM1-5)

Class: Amino-acid biosynthesis

Sub-pathway: carbamoyl phosphate from bicarbonate
Step 1 of 1: Carbamoyl phosphate synthase large chain, gene carB (Hbut_0302), UniProt A2BJL3, EC 6.3.4.16, 6.3.5.5
  hydrogencarbonate + L-glutamine + 2 ATP + H2O = carbamoyl phosphate + L-glutamate + 2 ADP + phosphate + 2 H(+) [RHEA:18633]
  hydrogencarbonate + NH4(+) + 2 ATP = carbamoyl phosphate + 2 ADP + phosphate + 2 H(+) [RHEA:18029]
  Cofactors: Mg(2+), Mn(2+)
  Evidence for the pathway: by sequence model

Sub-pathway: L-arginine from L-ornithine and carbamoyl phosphate
Step 1 of 3: Ornithine carbamoyltransferase, gene argF (Hbut_1203), UniProt A2BM26, EC 2.1.3.3
  carbamoyl phosphate + L-ornithine = L-citrulline + phosphate + H(+) [RHEA:19513]
  Location: Cytoplasm
  Evidence for the pathway: by sequence model
Step 2 of 3: Argininosuccinate synthase, gene argG (Hbut_0305), UniProt A2BJL6, EC 6.3.4.5
  L-citrulline + L-aspartate + ATP = 2-(N(omega)-L-arginino)succinate + AMP + diphosphate + H(+) [RHEA:10932]
  Location: Cytoplasm
  Evidence for the pathway: by sequence model
